Decline, Population
Key event 361, AOP-Wiki

Level of organisation: Population
Component: process population growth rate (PCO:0000008), action decreased
Upstream events: Increased, Male offspring
Downstream events: Alteration, Food-web structures

Part of:
- Juvenile hormone receptor agonism leading to male offspring induction associated population decline (AOP 201, as adverse outcome)